Organism: Rhizobium rhizogenes (strain K84 / ATCC BAA-868) (Agrobacterium radiobacter)

Sub-pathway: biotin from 7,8-diaminononanoate
Step 2 of 2: Biotin synthase, gene bioB (Arad_3690), UniProt B9J9I5, EC 2.8.1.6
  (4R,5S)-dethiobiotin + (sulfur carrier)-SH + 2 reduced [2Fe-2S]-[ferredoxin] + 2 S-adenosyl-L-methionine = (sulfur carrier)-H + biotin + 2 5'-deoxyadenosine + 2 L-methionine + 2 oxidized [2Fe-2S]-[ferredoxin] [RHEA:22060]
  Cofactors: [4Fe-4S] cluster, [2Fe-2S] cluster
  Evidence for the pathway: by sequence model

Pathway: biotin biosynthesis (cofactor biosynthesis) in Rhizobium rhizogenes (strain K84 / ATCC BAA-868) (Agrobacterium radiobacter).
